Organism: Pseudomonas aeruginosa PAO1
Location: Cytoplasm
General function: Involved in quinolinate synthetase A activity
Specific function: Catalyzes the condensation of iminoaspartate with dihydroxyacetone phosphate to form quinolinate

Pathways
Nicotinate and nicotinamide metabolism (pae00760)

Metabolites
Dihydroxyacetone phosphate; Iminoaspartic acid; Inorganic phosphate; Phosphate; Quinolinic acid; Water

Gene Ontology
Function: catalytic activity; quinolinate synthetase A activity
Process: cellular metabolic process; coenzyme biosynthetic process; coenzyme metabolic process; cofactor metabolic process; metabolic process; NAD biosynthetic process; nicotinamide nucleotide biosynthetic process; pyridine nucleotide biosynthetic process

Protein: Quinolinate synthase A (nadA, PA1004)